Reactions of EC class 1.2.3 outside named pathways (BKMS-react)

- aldehyde oxidase (EC 1.2.3.1); abscisic-aldehyde oxidase (EC 1.2.3.14); aryl-aldehyde oxidase (EC 1.2.3.9): an aromatic aldehyde + O2 + H2O = an aromatic carboxylate + H2O2
   note: general reaction; natural substrates
   ids: KEGG R01489; MetaCyc ARYL-ALDEHYDE-OXIDASE-RXN,RXN-8088; SABIO-RK 10322; BRENDA BR29432,BS189331
- aldehyde oxidase (EC 1.2.3.1): an aldehyde + H2O + O2 = a carboxylate + H2O2
   note: general reaction; natural substrates
   ids: KEGG R00635; MetaCyc ALDEHYDE-OXIDASE-RXN; BRENDA BR36786
- (methyl)glyoxal oxidase (EC 1.2.3.15): glyoxal + H2O + O2 = glyoxylate + H2O2
   note: natural substrates
   ids: MetaCyc RXN-17511; BRENDA BR51648
- (methyl)glyoxal oxidase (EC 1.2.3.15): 2-oxopropanal + H2O + O2 = pyruvate + H2O2
   note: natural substrates
   ids: MetaCyc RXN-17510; BRENDA BR51649
- aldehyde oxidase (EC 1.2.3.1); aryl-aldehyde oxidase (EC 1.2.3.9): protocatechualdehyde + O2 + H2O = protocatechuic acid + H2O2
   note: natural substrates
   ids: MetaCyc RXN-8091; BRENDA BS189338
- aldehyde oxidase (EC 1.2.3.1); (methyl)glyoxal oxidase (EC 1.2.3.15); indole-3-acetaldehyde oxidase (EC 1.2.3.7): acetaldehyde + H2O + O2 = acetic acid + H2O2
   note: natural substrates
   ids: MetaCyc RXN-8092; BRENDA BS258191
- aldehyde oxidase (EC 1.2.3.1): heptanal + H2O + O2 = heptanoic acid + H2O2
   note: natural substrates
   ids: MetaCyc RXN-8094; BRENDA BS258195
- aldehyde oxidase (EC 1.2.3.1); aryl-aldehyde oxidase (EC 1.2.3.9): cinnamaldehyde + H2O + O2 = cinnamic acid + H2O2
   note: natural substrates
   ids: MetaCyc RXN-8089; BRENDA BS372710
- aldehyde oxidase (EC 1.2.3.1): citral + H2O + O2 = (2E)-3,7-dimethylocta-2,6-dienoic acid + H2O2
   note: natural substrates
   ids: MetaCyc RXN-8093; BRENDA BS372736
- aldehyde oxidase (EC 1.2.3.1); abscisic-aldehyde oxidase (EC 1.2.3.14); aryl-aldehyde oxidase (EC 1.2.3.9): 1-naphthaldehyde + H2O + O2 = 1-naphthoic acid + H2O2
   note: natural substrates
   ids: MetaCyc RXN-8090; SABIO-RK 12035; BRENDA BS387017
- aldehyde oxidase (EC 1.2.3.1): furfural + H2O + O2 = 2-furoic acid + H2O2
   note: natural substrates
   ids: BRENDA BS258214
- aldehyde oxidase (EC 1.2.3.1): 4-hydroxypyrazolo(3,4-d)pyrimidine + O2 + H2O = 4,6-dihydroxypyrazolo(3,4-d)pyrimidine + H2O2
   note: natural substrates
   ids: SABIO-RK 11904; BRENDA BS258275
- aryl-aldehyde oxidase (EC 1.2.3.9): Vanillate + NAD+ + H2O <=> 4-Hydroxy-3-methoxy-benzaldehyde + Oxygen + NADH + H+
   note: natural substrates
   ids: KEGG R05273
- pyruvate oxidase (EC 1.2.3.3): 2 pyruvate + phosphate + 2 O2 + H2O = acetate + acetyl phosphate + 2 CO2 + 2 H2O2
   note: natural substrates
   ids: BRENDA BS386674
- (methyl)glyoxal oxidase (EC 1.2.3.15): methylglyoxal + H2O + O2 = methylglyoxylate + H2O2
   note: natural substrates
   ids: BRENDA BS436509
- aldehyde oxidase (EC 1.2.3.1): 13-cis-retinal + O2 + H2O = 13-cis-retinoate + H2O2
   note: natural substrates
   ids: BRENDA BS258271
- aldehyde oxidase (EC 1.2.3.1): 3 brimonidine + 4 H2O + 4 O2 = 2-oxobrimonidine + 3-oxobrimonidine + 2,3-dioxobrimonidine + 4 H2O2
   note: natural substrates
   ids: BRENDA BS370132
- pyruvate oxidase (EC 1.2.3.3): pyruvate + H2O = acetate + CO2
   note: natural substrates
   ids: BRENDA BS386673